MNXR165575: cyclohex-1-ene-1-carbonyl-CoA dehydrogenase

Reaction: oxidized [electron-transfer flavoprotein] (MNXM1090203) + cyclohex-1-ene-1-carbonyl-CoA (MNXM3956) = reduced [electron-transfer flavoprotein] (MNXM1090204) + cyclohexa-1,5-diene-1-carbonyl-CoA (MNXM1657)
Not balanced or not checked.
EC numbers: 1.3.8.10 (cyclohex-1-ene-1-carbonyl-CoA dehydrogenase)

The same reaction in each source database:
- Rhea 12993: cyclohex-1-ene-1-carbonyl-CoA + oxidized [electron-transfer flavoprotein] + H(+) = cyclohexa-1,5-diene-1-carbonyl-CoA + reduced [electron-transfer flavoprotein]
